sodium boranocarbonate
Mus musculus, Comparative Toxicogenomics Database, MeSH C503854

Interactions in context:
- sodium boranocarbonate inhibits the reaction [Paraquat results in increased expression of ACTA2 protein] (PMID 33737140)
- sodium boranocarbonate inhibits the reaction [Ethanol results in increased expression of CXCL10 mRNA] (PMID 24946281)
- sodium boranocarbonate affects the reaction [Acetaminophen results in decreased expression of GCLM mRNA] (PMID 30273691)
- sodium boranocarbonate inhibits the reaction [Acetaminophen results in increased activity of GPT protein] (PMID 30273691)
- [sodium boranocarbonate co-treated with Acetaminophen] results in increased expression of HMOX1 mRNA (PMID 30273691)
- [sodium boranocarbonate co-treated with Acetaminophen] results in increased expression of HMOX1 protein (PMID 30273691)
- sodium boranocarbonate inhibits the reaction [Acetaminophen results in increased expression of IL1B mRNA] (PMID 30273691)
- sodium boranocarbonate inhibits the reaction [Ethanol results in increased expression of IL6 mRNA] (PMID 24946281)
- sodium boranocarbonate inhibits the reaction [Ethanol results in increased expression of KRT18 protein modified form] (PMID 24946281)
- sodium boranocarbonate inhibits the reaction [Acetaminophen affects the localization of NFE2L2 protein] (PMID 30273691)
- sodium boranocarbonate inhibits the reaction [Acetaminophen results in decreased expression of NFE2L2 mRNA] (PMID 30273691)
- sodium boranocarbonate inhibits the reaction [Acetaminophen results in increased expression of NFKB1 mRNA] (PMID 30273691)
- [sodium boranocarbonate co-treated with Acetaminophen] results in increased expression of NQO1 mRNA (PMID 30273691)
- sodium boranocarbonate inhibits the reaction [Paraquat results in increased expression of PTGS2 protein] (PMID 33737140)
- sodium boranocarbonate inhibits the reaction [Ethanol results in increased expression of RIPK3 protein] (PMID 24946281)
- sodium boranocarbonate inhibits the reaction [Paraquat results in increased expression of TGFB1 protein] (PMID 33737140)
- sodium boranocarbonate affects the reaction [Acetaminophen results in increased expression of TNF mRNA] (PMID 30273691)
- sodium boranocarbonate inhibits the reaction [Ethanol results in increased expression of TNF mRNA] (PMID 24946281)
- sodium boranocarbonate inhibits the reaction [Paraquat results in increased expression of TNF protein] (PMID 33737140)

Effects on cell and tissue processes:
- sodium boranocarbonate inhibits the reaction [[Paraquat affects 4-hydroxyproline metabolic process] which results in increased abundance of Hydroxyproline], in Serum (PMID 33737140)
- sodium boranocarbonate inhibits the reaction [Carbonyl Cyanide m-Chlorophenyl Hydrazone results in increased aerobic respiration], in Intestinal Mucosa, Cell Line (PMID 26187750)
- sodium boranocarbonate inhibits the reaction [[TNF protein co-treated with Cycloheximide] promotes the reaction [Carbonyl Cyanide m-Chlorophenyl Hydrazone results in increased aerobic respiration]], in Intestinal Mucosa, Cell Line (PMID 26187750)
- sodium boranocarbonate promotes the reaction [[Rotenone co-treated with Antimycin A] results in decreased aerobic respiration], in Intestinal Mucosa, Cell Line (PMID 26187750)
- sodium boranocarbonate promotes the reaction [[TNF protein co-treated with Cycloheximide] results in decreased aerobic respiration], in Intestinal Mucosa, Cell Line (PMID 26187750)
- sodium boranocarbonate results in decreased aerobic respiration, in Intestinal Mucosa, Cell Line (PMID 26187750)
- sodium boranocarbonate inhibits the reaction [Acetaminophen results in increased alkaline phosphatase activity], in Serum (PMID 30273691)
- sodium boranocarbonate inhibits the reaction [Paraquat results in increased collagen fibril organization], in Lung (PMID 33737140)
- sodium boranocarbonate inhibits the reaction [Acetaminophen results in decreased glutathione biosynthetic process], in Liver (PMID 30273691)
- sodium boranocarbonate inhibits the reaction [Paraquat results in increased inflammatory response], in Lung (PMID 33737140)
- sodium boranocarbonate inhibits the reaction [Acetaminophen results in increased L-aspartate:2-oxoglutarate aminotransferase activity], in Serum (PMID 30273691)
- sodium boranocarbonate inhibits the reaction [Acetaminophen results in increased necrotic cell death], in Liver, Hepatocytes (PMID 30273691)
- sodium boranocarbonate inhibits the reaction [Ethanol results in increased positive regulation of apoptotic process], in Liver (PMID 24946281)
- sodium boranocarbonate inhibits the reaction [[TNF protein co-treated with Cycloheximide] results in increased positive regulation of cell death], in Intestinal Mucosa, Cell Line (PMID 26187750)
- sodium boranocarbonate inhibits the reaction [Ethanol results in increased positive regulation of cellular extravasation], in Liver (PMID 24946281)
- sodium boranocarbonate inhibits the reaction [[TNF protein co-treated with Cycloheximide] results in decreased positive regulation of cellular respiration], in Intestinal Mucosa, Cell Line, Mitochondria (PMID 26187750)
- sodium boranocarbonate inhibits the reaction [[TNF protein co-treated with Cycloheximide] results in decreased positive regulation of mitochondrial membrane potential], in Intestinal Mucosa, Cell Line, Mitochondria (PMID 26187750)
- sodium boranocarbonate inhibits the reaction [Hydrogen Peroxide results in increased positive regulation of reactive oxygen species biosynthetic process], in Intestinal Mucosa, Cell Line (PMID 26187750)
- sodium boranocarbonate inhibits the reaction [[TNF protein co-treated with Cycloheximide] results in increased positive regulation of reactive oxygen species biosynthetic process], in Intestinal Mucosa, Cell Line (PMID 26187750)
- sodium boranocarbonate inhibits the reaction [Antimycin A results in increased positive regulation of superoxide anion generation], in Intestinal Mucosa, Cell Line, Mitochondria (PMID 26187750)
- sodium boranocarbonate results in increased positive regulation of superoxide anion generation, in Intestinal Mucosa, Cell Line, Mitochondria (PMID 26187750)
- sodium boranocarbonate inhibits the reaction [Ethanol results in increased protein modification process], in Liver (PMID 24946281)
- sodium boranocarbonate inhibits the reaction [Acetaminophen results in increased vacuole organization], in Liver, Hepatocytes (PMID 30273691)
